GLRX5 (Homo sapiens): relations recorded in Comparative Toxicogenomics Database
Gene-to-gene relations here were derived automatically, often by joining two papers through a shared chemical. They need not mean that one gene acts on the other.

GLRX5 has its state changed by AQP7 [PMID 11972053, 32406909]; AQP9 [PMID 11972053, 19341753, 32406909]; AS3MT [PMID 28537708, 32406909]; CTSL [PMID 23968587, 32406909]; GSTO1 [PMID 16930657, 32406909]; PNP [PMID 12928150, 19248796, 32406909]; SLCO1B1 [PMID 16479312, 32406909].
GLRX5 is affected by all-trans-retinoic acid [PMID 33167477]; aristolochic acid A [PMID 33212167]; arsenite(3-) [PMID 32406909]; atrazine [PMID 22378314]; benzo[a]pyrene [PMID 26238291]; bisphenol A [PMID 21786754, 25181051, 30903817, 37567409]; chloropicrin [PMID 26352163]; copper(II) sulfate [PMID 19549813]; cyclosporin A [PMID 20106945, 25562108]; isotretinoin [PMID 20436886]; ivermectin [PMID 32959892]; methyl methanesulfonate [PMID 23649840]; sodium arsenite [PMID 29319823, 34032870]; valproic acid [PMID 23179753, 25979313, 29154799].
GLRX5 is in a complex with G3BP1.